Vmn1r236 (MGI:MGI:2159638)
GO-CAM causal activity model. Organism: Mus musculus.

Annotated activities:
- Vmn1r236 acts causally upstream of or within response to pheromone [sequence similarity: PMID 11802169]
- Vmn1r236 has pheromone binding [sequence similarity: PMID 11802169]
- Vmn1r236 has pheromone receptor activity [sequence similarity: PMID 11802169]
Other statements:
- Vmn1r236 (located in plasma membrane) [sequence similarity: PMID 11802169]